Koduru2022 - Leuconostoc mesenteroides subsp. mesenteroides ATCC 8293 (BioModels MODEL2311240001): Pyruvate metabolism
Organism: Leuconostoc mesenteroides subsp. mesenteroides ATCC 8293
16 reactions and 18 genes.

1. alcohol dehydrogenase (ethanol: NAD) (ALCD2x), EC 1.1.1.1
   Ethanol + Nicotinamide adenine dinucleotide <-> Acetaldehyde + Proton + Nicotinamide adenine dinucleotide - reduced  (cytoplasm)
   Genes: adhE or adhP

2. acetaldehyde dehydrogenase (acetylating) (ACALD), EC 1.2.1.10
   Acetaldehyde + Coenzyme A + Nicotinamide adenine dinucleotide <-> Acetyl-CoA + Proton + Nicotinamide adenine dinucleotide - reduced  (cytoplasm)
   Genes: adhE

3. pyruvate dehydrogenase (dihydrolipoamide) reversible (PDHbr), EC 2.3.1.12
   S-Acetyldihydrolipoamide + Coenzyme A <-> Acetyl-CoA + Dihydrolipoamide  (cytoplasm)
   Genes: LEUM_RS03600

4. phosphotransacetylase (PTAr), EC 2.3.1.8
   Acetyl-CoA + Phosphate <-> Acetyl phosphate + Coenzyme A  (cytoplasm)
   Genes: pta

5. acylphosphatase (ACYP_2), EC 3.6.1.7
   Acetyl phosphate + Water -> Acetate + Proton + Phosphate  (cytoplasm)
   Genes: LEUM_RS08430

6. acetate CoA ligase (ACS), EC 6.2.1.1
   Acetate + Adenosine triphosphate + Coenzyme A -> Acetyl-CoA + Adenosine monophosphate + Diphosphate  (cytoplasm)
   Genes: LEUM_RS05610

7. Pyruvate dehydrogenase (dihydrolipoamide dehydrogenase) reversible (PDHcr), EC 1.8.1.4
   Dihydrolipoamide + Nicotinamide adenine dinucleotide <-> Proton + Lipoamide + Nicotinamide adenine dinucleotide - reduced  (cytoplasm)
   Genes: lpdA

8. pyruvate dehydrogenase (acetyl-transferring) (PDHa), EC 1.2.4.1
   Proton + Lipoamide + Pyruvate -> S-Acetyldihydrolipoamide + Carbon dioxide  (cytoplasm)
   Genes: LEUM_RS03590 and LEUM_RS03595

9. aldehyde dehydrogenase (acetaldehyde, NAD) (ALDD2x), EC 1.2.1.3
   Acetaldehyde + Water + Nicotinamide adenine dinucleotide -> Acetate + 2 Proton + Nicotinamide adenine dinucleotide - reduced  (cytoplasm)
   Genes: LEUM_RS05320

10. malic enzyme (NADP) (ME2), EC 1.1.1.40
   L-Malate + Nicotinamide adenine dinucleotide phosphate -> Carbon dioxide + Nicotinamide adenine dinucleotide phosphate - reduced + Pyruvate  (cytoplasm)
   Genes: LEUM_RS04905

11. (S)-Lactate:NAD+ oxidoreductase (LDH_L), EC 1.1.1.27
   Proton + Nicotinamide adenine dinucleotide - reduced + Pyruvate -> L-Lactate + Nicotinamide adenine dinucleotide  (cytoplasm)
   Genes: LEUM_RS09945

12. D-lactate dehydrogenase (LDH_D), EC 1.1.1.28
   Proton + Nicotinamide adenine dinucleotide - reduced + Pyruvate -> D-Lactate + Nicotinamide adenine dinucleotide  (cytoplasm)
   Genes: LEUM_RS01810 or LEUM_RS08560 or LEUM_RS08955 or LEUM_RS09945

13. pyruvate oxidase (PYROX), EC 1.2.3.3
   Proton + Oxygen + Phosphate + Pyruvate -> Acetyl phosphate + Carbon dioxide + Hydrogen peroxide  (cytoplasm)
   Genes: spxB

14. oxaloacetate decarboxylase (OAADC), EC 4.1.1.3
   Proton + Oxaloacetate -> Carbon dioxide + Pyruvate  (cytoplasm)
   Genes: LEUM_RS09940

15. D-lactate dehydratase (GLYOX3), EC 4.2.1.130
   Water + Methylglyoxal -> D-Lactate  (cytoplasm)
   Genes: LEUM_RS02935

16. lactoylglutathione lyase (LGTHL), EC 4.4.1.5
   Reduced glutathione + Methylglyoxal -> (R)-S-Lactoylglutathione  (cytoplasm)
   Genes: LEUM_RS02935

Genes: adhE, adhP, LEUM_RS09945, LEUM_RS01810, LEUM_RS08560, LEUM_RS08955, LEUM_RS04905, spxB, LEUM_RS03590, LEUM_RS03595, lpdA, LEUM_RS03600, pta, LEUM_RS08430, LEUM_RS09940, LEUM_RS05610, LEUM_RS02935, LEUM_RS05320